lactoglutathione lyase (EC 4.4.1.5): catalytic mechanism

Glactoyl-glutathione lyase (or glyoxalase I) is part of the glyoxalase system which catalyses the conversion of acyclic alpha-oxoaldehydes into the corresponding alpha-hydroxyacids. Glyoxalase I catalyses the isomerization of the hemithioacetal (formed spontaneously from alpha-oxoaldehyde and GSH), to S-2-hydroxyacylglutathione (or R) derivatives, therefore decreasing the steady-state concentrations of physiological alpha-oxoaldehydes and associated glycation reactions. Physiological substrates of glyoxalase I are methylglyoxal, glyoxal and other acyclic alpha-oxoaldehydes. This is the first of two steps in the conversion of 2-oxo-aldehydes to the corresponding 2-hydroxycarboxylic acids by way of the glyoxylase system. Methylglyoxal is produced as a by product of the triosephosphate isomerase reaction in glycolysis and, if not removed, is toxic as it reacts readily with with proteins and nucleic acids.
Reference protein: Lactoylglutathione lyase, gloA (P0AC81) of Escherichia coli (strain K12)
Reaction: methylglyoxal (CHEBI:17158) + glutathione (CHEBI:16856) => (R)-S-lactoylglutathione (CHEBI:15694)

Catalytic residues:
- Glu122 (Glu122 in PDB 1f9z chain A, CATH 3.10.180.10): hydrogen bond acceptor, metal ligand, proton acceptor, proton donor, proton relay
- Glu56 (Glu56 in PDB 1f9z chain B, CATH 3.10.180.10): hydrogen bond acceptor, hydrogen bond donor, metal ligand, proton acceptor, proton donor
- His74 (His74 in PDB 1f9z chain A, CATH 3.10.180.10): metal ligand
- His5 (His5 in PDB 1f9z chain B, CATH 3.10.180.10): metal ligand

Mechanism proposal 1 (rating 3 of 3): In this mechanism derived for the E. coli enzyme from a crystal structure with bound product, it is postulated that the substrate does not directly bind the metal (as in the human mechanism). The identity of the general acid/base is thus postulated to be the two water molecules that remain bound to the metal and are available to facilitate the proton transfer reactions. Otherwise, the mechanism is broadly similar to the human glyoxalase I. The enzyme only works on the hemithioacetal intermediate which is formed by the spontaneous reaction between methylglyoxal and glutathione. Both the (R) and (S) isomerisation reaction mechanisms form a cis-ene-diol intermediate coordinated directly to the Ni(II) centre. This intermediate then undergoes keto-enol tautomerisation, assisted by Ni(II) bound water molecules in both mechanisms to form the hydroxyacylglutathione product.
Step 1. Spontaneous formation of the lactoylglutathione.
Step 2. An active site base deprotonates one of the Ni(II) bound water.
Step 3. The activated water molecule abstracts a proton from the C3 of the substrate.
Step 4. The substrate undergoes an assisted keto-enol tautomerisation.
Step 5. The negatively charged oxygen of the product deprotonates a Ni(II) bound water, which in turn deprotonates the Glu122, returning the enzyme to an active starting state.
Chemical components: inferred reaction step, overall product formed, native state of enzyme regenerated, atom stereo change, assisted keto-enol tautomerisation, cofactor used, intermediate formation, reaction occurs outside the enzyme, proton transfer
References: Determination of the Structure ofEscherichia coliGlyoxalase I Suggests a Structural Basis for Differential Metal Activation† (PMID:10913283); doi:10.1021/bi0018537; Nickel-dependent metalloenzymes (PMID:24036122)

Mechanism proposal 2 (rating 3 of 3): The mechanism employed by the enzyme reflects the stereochemistry of the substrate. Both S and R forms of the hemithioacetal bind in the active site, coordinated to the Ni(II) metal in the place of previously coordinated water molecules. The R enantiomer reaction mechanism differs in that it involves two bases (Glu56 and Glu122) as opposed to only one base in the S case (Glu122). The enzyme only works on the hemithioacetal intermediate which is formed by the spontaneous reaction between methylglyoxal and glutathione. Both reaction mechanisms form a cis-ene-diol intermediate coordinated directly to the Zn centre. This intermediate then undergoes keto-enol tautomerisation, assisted by Glu122 in both mechanisms to form the R-2-hydroxyacylglutathione product. Lactoylgutathione lyase I catalyses the first half of the mechanism to detoxify methyl-glyoxyl, where the product of this reaction is relayed to glyoxylase II (M0157) which catalyses the hydrolysis reaction to form D-lactate and glutathione.
Step 1. Spontaneous formation of the lactoylglutathione.
Step 2. Glu56' deprotonates the C3 carbon adjacent to the sulfur atom, resulting in double bond rearrangement and formation of the enol-intermediate.
Step 3. The oxyanion deprotonates Glu56'.
Step 4. Glu122A deprotonates the C3 hydroxy group, causing double bond rearrangement and the protonation of C2 from Glu122A.
Chemical components: intermediate terminated, overall product formed, native state of enzyme regenerated, proton relay, native state of cofactor is not regenerated, atom stereo change, assisted keto-enol tautomerisation, overall reactant used, intermediate formation, reaction occurs outside the enzyme, proton transfer
References: Determination of the Structure ofEscherichia coliGlyoxalase I Suggests a Structural Basis for Differential Metal Activation† (PMID:10913283); Bacterial glyoxalase enzymes (PMID:21310258); Investigation of metal binding and activation of Escherichia coli glyoxalase I: kinetic, thermodynamic and mutagenesis studies (PMID:14556652); Nickel-dependent metalloenzymes (PMID:24036122); Reaction Mechanism of Glyoxalase I Explored by an X-ray Crystallographic Analysis of the Human Enzyme in Complex with a Transition State Analogue† (PMID:10521255); doi:10.1021/bi0018537
